Ortholog: dual specificity tyrosine-phosphorylation-regulated kinase 1
KEGG ortholog K08825
Symbol: DYRK1
EC: 2.7.12.1

Diseases:
  Autosomal dominant intellectual developmental disorder (H00773)
  Abdominal obesity-metabolic syndrome (H02384)

Functional classification:
  KEGG Orthology (KO) > Brite Hierarchies > Protein families: metabolism > Protein kinases
  KEGG Orthology (KO) > Brite Hierarchies > Protein families: genetic information processing > Membrane trafficking
  Enzymes > 2. Transferases > 2.7  Transferring phosphorus-containing groups > 2.7.12  Dual-specificity kinases (those acting on Ser/Thr and Tyr residues) > 2.7.12.1  dual-specificity kinase
  Protein kinases > Serine/threonine kinases: CMGC group > DYRK family [OT]
  Membrane trafficking > Endocytosis > Clathrin-mediated endocytosis > Kinases

Genes in model organisms:
  Homo sapiens (human): DYRK1A, DYRK1B
  Mus musculus (house mouse): Dyrk1a, Dyrk1b
  Drosophila melanogaster (fruit fly): mnb
  Caenorhabditis elegans (nematode): mbk-1
  Rattus norvegicus (rat): Dyrk1a, Dyrk1b
  Danio rerio (zebrafish): dyrk1aa, dyrk1ab, dyrk1b

References:
  Aranda S et al. DYRK family of protein kinases: evolutionary relationships, biochemical properties, and functional roles. FASEB J 25:449-62 (2011) doi:10.1096/fj.10-165837
